LONRF1: pathway-derived functional interactions
Reactome functional interaction network. Organism: Homo sapiens.

- LONRF1 acts on [catalysis, same complex, shared input] UBE2A.
- LONRF1 acts on and is acted on by [catalysis, same complex, shared input] RPS27A, UBA52, UBB, UBC.
- LONRF1 acts on and is acted on by [catalysis, shared input] BTRC, CCNF, CUL1, DTX3L, FBXL12, FBXL13, FBXL14, FBXL15, FBXL16, FBXL18, FBXL19, FBXL20, FBXL21P, FBXL22, FBXL3, FBXL4, FBXL5, FBXL7, FBXL8, FBXO10, FBXO11, FBXO15, FBXO17, FBXO2, FBXO21, FBXO22, FBXO27, FBXO30, FBXO31, FBXO32, FBXO4, FBXO40, FBXO41, FBXO44, FBXO6, FBXO7, FBXO9, FBXW10, FBXW11, FBXW12, FBXW2, FBXW4, FBXW5, FBXW7, FBXW8, FBXW9, HECTD2, HERC5, HERC6, HUWE1, LMO7, MIB2, MYLIP, NEDD4L, RBBP6, RBCK1, RBX1, RLIM, RNF114, RNF115, RNF144B, RNF19A, RNF19B, RNF213, RNF217, SIAH1, SIAH2, SKP1, SKP2, SMURF2, SPSB1, TRIM21, TRIM36, TRIM69, TRIP12, UBR2, UNKL, WSB1, ZNRF1, ZNRF2.